protein yippee-like 5
KEGG ortholog K23339
Symbol: YPEL5

Genes in model organisms:
- Homo sapiens (human): YPEL5
- Mus musculus (house mouse): Ypel5
- Drosophila melanogaster (fruit fly): Ype
- Rattus norvegicus (rat): Ypel5
